Synechococcus elongatus PCC 7942: enzymatic reactions outside pathways, EC 1.2

Source: SynelCyc

Reactions:
- an aldehyde + H2O + FAD <=> a carboxylate + FADH2 (EC 1.2.99.7; 1.2.99.7-RXN)
   enzyme: aldehyde dehydrogenase, encoded by aldA (SYNPCC7942_0489)
- pyruvate + coenzyme A + NAD+ <=> acetyl-CoA + CO2 + NADH (EC 1.2.1; PYRUVDEH-RXN)
   enzyme: pyruvate dehydrogenase, encoded by pdhA + pdhB (SYNPCC7942_0143) + pdhC (SYNPCC7942_1068) + pdhD (SYNPCC7942_1198)
- octanal + NAD+ + H2O <=> 2 H+ + octanoate + NADH (EC 1.2.1.3; R222-RXN)
   enzyme: aldehyde dehydrogenase, encoded by aldA (SYNPCC7942_0489)
- 4-acetamidobutanal + H2O + NAD+ <=> 4-acetamidobutanoate + NADH + 2 H+ (EC 1.2.1.3; RXN-37)
   enzyme: aldehyde dehydrogenase, encoded by aldA (SYNPCC7942_0489)
- H2O + NADP+ + an aldehyde <=> a carboxylate + NADPH + 2 H+ (EC 1.2.1.4; ALDEHYDE-DEHYDROGENASE-NADP+-RXN)
   enzyme: aldehyde dehydrogenase, encoded by aldA (SYNPCC7942_0489)
- pyruvate + coenzyme A + 2 oxidized ferredoxin [iron-sulfur] cluster <=> acetyl-CoA + CO2 + 2 reduced ferredoxin [iron-sulfur] cluster + H+ (EC 1.2.7.1; PYRUFLAVREDUCT-RXN)
   enzyme: pyruvate:ferredoxin (flavodoxin) oxidoreductase, encoded by nifJ (SYNPCC7942_2384); evidence: experimental, PMID 11167002
- D-glyceraldehyde 3-phosphate + NAD+ + H2O <=> 3-phospho-D-glycerate + NADH + 2 H+ (EC 1.2.1.3; RXN-3443)
   enzyme: glyceraldehyde-3-phosphate dehydrogenase, NAD+-dependent, encoded by gap1 (SYNPCC7942_0245)
- an [amino-group carrier protein]-C-terminal-γ-(L-glutamate 5-semialdehyde-2-yl)-L-glutamate + NADP+ + phosphate <=> an [amino-group carrier protein]-C-terminal-γ-(5-phospho-L-glutamyl)-L-glutamate + NADPH + H+ (EC 1.2.1.38; RXN-15006)
   enzyme: N-acetyl-gamma-glutamyl-phosphate reductase, encoded by argC (SYNPCC7942_1433); located in cytosol
- apo-4'-lycopenal + NAD(P)+ + H2O <=> apo-4'-lycopenoate + H+ + NADPH (EC 1.2.1; RXN-12000)
   enzyme: aldehyde dehydrogenase, encoded by aldA (SYNPCC7942_0489)
- an aldehyde + NAD+ + H2O <=> a carboxylate + NADH + 2 H+ (EC 1.2.1.3; ALDHDEHYDROG-RXN)
   enzyme: aldehyde dehydrogenase, encoded by aldA (SYNPCC7942_0489)
- an [amino-group carrier protein]-C-terminal-{N-[1-carboxy-5-oxo-5-(phosphooxy)pentyl]-L-glutamine} + NADPH + H+ <=> an [amino-group carrier protein]-C-terminal-[N-(1-carboxy-5-oxopentyl)-L-glutamine] + NADP+ + phosphate (EC 1.2.1; RXN-5183)
   enzyme: N-acetyl-α-aminoadipate-phosphate reductase, encoded by argC (SYNPCC7942_1433); located in cytosol; evidence: computational
- N2-succinyl-L-glutamate 5-semialdehyde + NAD+ + H2O <=> N2-succinylglutamate + NADH + 2 H+ (EC 1.2.1.71; SUCCGLUALDDEHYD-RXN)
   enzyme: aldehyde dehydrogenase, encoded by aldA (SYNPCC7942_0489)
